Caption: Schematic diagram illustrating the construction of the campesterol and 24-methylene-cholesterol biosynthesis pathways, based on the native ergosterol biosynthesis pathway in Saccharomyces cerevisiae. The campesterol biosynthesis pathway was constructed by disrupting ERG5 and expressing the heterologous 7-dehydrocholesterol reductase gene (DHCR7). The 24-methylene-cholesterol biosynthetic pathway was constructed from the campesterol biosynthesis pathway via the disruption of ERG4. Sterol biosynthesis uses a common acetyl-CoA precursor.
Paper: Engineering of Saccharomyces cerevisiae for 24-Methylene-Cholesterol Production. Jiao Yang, et al. Biomolecules. 2021 Nov;11(11):1710. PMC8615579, F1
Pathway figure: Engineering of Saccharomyces cerevisiae for 24-Methylene-Cholesterol Production
